Reaction: H2O + dUTP <-> Diphosphate + dUMP (SABIO-RK)

Acholeplasma laidlawii: dUTP diphosphatase (EC 3.6.1.23). Source: Purification and characterization of a dUTPase from Acholeplasma laidlawii B-PG9 (PMID 6145699).
  H2O + dUTP => Diphosphate + dUMP; cofactor Mg2+; rate law Michaelis-Menten; pH 8, 37 °C; Vmax 1.042e-08 mol s^-1 g^-1, concentration(unknown compound) 0.0006 to 0.22 mg/ml, concentration(Mg2+) 0.001 M, Km(dUTP) 4.5e-06 M, concentration(dUTP) 2e-06 to 5e-05 M
Dictyostelium discoideum: dUTP diphosphatase (EC 3.6.1.23), dut (Q54BW5). Source: Mitochondrial localization of Dictyostelium discoideum dUTPase mediated by its N-terminus (PMID 31910901).
  H2O + dUTP => Diphosphate + dUMP
Escherichia coli: ATP diphosphatase (EC 3.6.1.8).
  H2O + dUTP => Diphosphate + dUMP; rate law Michaelis-Menten; recombinant; pH 9.6, 37 °C; concentration(Mg2+) 0.005 M, kcat 1.005 ± 0.05167 s^-1, concentration(dUTP) 0.0001 to 0.002 M, kcat/Km(dUTP) 1417 M^-1 s^-1, Vmax 3.167e-05 ± 1.667e-06 mol s^-1 g^-1, concentration(unknown compound) 0.05 mg/ml, Km(dUTP) 0.00071 ± 0.0001 M
Homo sapiens: dUTP diphosphatase (EC 3.6.1.23), DUT (P33316). Source: Human deoxyuridine triphosphate nucleotidohydrolase. Purification and characterization of the deoxyuridine triphosphate nucleotidohydrolase from acute lymphocytic leukemia (PMID 285077).
  dUTP + H2O => Diphosphate + dUMP; tissue blast cell; activated by Mg2+; inhibited by Cu2+
  dUTP + H2O => Diphosphate + dUMP; tissue blast cell; activated by Mg2+; rate law Michaelis-Menten; pH 7.5, 37 °C; Vmax 7.306e-09 katal s^-1, Km(dUTP) 1e-06 M, concentration(Mg2+) 4e-05 M, concentration(dUTP) 0 to 0.0001 M
Homo sapiens: dUTP diphosphatase (EC 3.6.1.23), DUT (P33316). Source: Characterization of distinct nuclear and mitochondrial forms of human deoxyuridine triphosphate nucleotidohydrolase (PMID 8631816).
  dUTP + H2O => dUMP + Diphosphate; tissue HeLa cell; cofactor Mg2+; recombinant; pH 7.5, 37 °C; Km(dUTP) 2.5e-06 M, concentration(Mg2+) 0.005 M, concentration(dUTP) 0 to 0.0001 M
  H2O + dUTP => dUMP + Diphosphate; tissue HeLa cell; cofactor Mg2+; pH 7.5, 37 °C; concentration(Mg2+) 0.005 M, Km(dUTP) 2.5e-06 M, concentration(dUTP) 0 to 0.0001 M
  H2O + dUTP => Diphosphate + dUMP; tissue HeLa cell; cofactor Mg2+; pH 7.5, 37 °C; Km(dUTP) 2.5e-06 M, concentration(Mg2+) 0.005 M, concentration(dUTP) 0 to 0.0001 M
Leishmania major: dUTP diphosphatase (EC 3.6.1.23), O15826. Source: Kinetic properties and inhibition of the dimeric dUTPase-dUDPase from Leishmania major (PMID 11420444).
  dUTP + H2O => Diphosphate + dUMP; rate law Michaelis-Menten; pH 8, 25 °C; kcat/Km(dUTP) 2.3e+07 M^-1 s^-1, concentration(dUTP) 1e-05 to 0.0003 M, Vmax 0.0005997 ± 2.017e-05 katal g^-1, concentration(unknown compound) 3e-08 M, kcat 49 s^-1, Km(dUTP) 2.11e-06 M
  dUTP + H2O => dUMP + Diphosphate; inhibited by dUMP; rate law Competitive product inhibition; pH 8, 25 °C; Ki(dUMP) 1.235e-05 M, concentration(unknown compound) 3e-08 M, concentration(dUTP) 5e-05 M, concentration(dUMP) 5e-06 to 2e-05 M
  H2O + dUTP => Diphosphate + dUMP; rate law Competitive product inhibition; pH 8, 25 °C; concentration(unknown compound) 3e-08 M, Ki(dUMP) 1.305e-05 M, concentration(dUTP) 1e-05 to 0.0003 M
  H2O + dUTP => dUMP + Diphosphate; inhibited by alpha-beta-Imido-dUTP; rate law Inhibition; pH 8, 25 °C; concentration(unknown compound) 3e-08 M, concentration(dUTP) 2.5e-05 M, Ki(alpha-beta-Imido-dUTP) 8.9e-07 M, concentration(alpha-beta-Imido-dUTP) 3e-07 to 6e-06 M
Methanocaldococcus jannaschii: dUTP diphosphatase (EC 3.6.1.23), dut (Q58502). Source: A bifunctional dCTP deaminase-dUTP nucleotidohydrolase from the hyperthermophilic archaeon Methanocaldococcus jannaschii (PMID 12670946).
  dUTP + H2O => dUMP + Diphosphate; rate law Michaelis-Menten; recombinant; pH 8.2, 25 °C; concentration(unknown compound) 4e-08 M, concentration(dUTP) 1e-05 M, Km(dUTP) 4e-07 M, kcat 1 s^-1
Mycobacterium smegmatis: ATP diphosphatase (EC 3.6.1.8).
  H2O + dUTP => Diphosphate + dUMP; rate law Michaelis-Menten; recombinant; pH 9.6, 37 °C; concentration(dUTP) 0.0001 to 0.002 M, kcat/Km(dUTP) 1267 M^-1 s^-1, concentration(Mg2+) 0.005 M, kcat 1.283 ± 0.1333 s^-1, concentration(unknown compound) 0.05 mg/ml, Vmax 3.5e-05 ± 3.333e-06 mol s^-1 g^-1, Km(dUTP) 0.001 ± 0.0002 M
Mycobacterium tuberculosis: ATP diphosphatase (EC 3.6.1.8).
  H2O + dUTP => Diphosphate + dUMP; rate law Michaelis-Menten; recombinant; pH 9.6, 37 °C; concentration(dUTP) 0.0001 to 0.002 M, Km(dUTP) 0.0111 ± 0.0003 M, kcat/Km(dUTP) 716.7 M^-1 s^-1, concentration(Mg2+) 0.005 M, concentration(unknown compound) 0.05 mg/ml, Vmax 2e-05 ± 3.333e-06 mol s^-1 g^-1, kcat 0.755 ± 0.1 s^-1